superpathway of L-lysine, L-threonine and L-methionine biosynthesis II

Organisms with evidence: Arabidopsis thaliana
Source: PlantCyc 17.0

Identifier: PWY-724
Pathway class: Proteinogenic Amino Acid Biosynthesis
Sub-pathways: L-lysine biosynthesis VI; L-homoserine biosynthesis; L-methionine biosynthesis II; L-threonine biosynthesis
Linked pathways: L-methionine -> S-adenosyl-L-methionine biosynthesis

Summary:
Summary from MetaCyc: Unlike the microbial aspartate superpathway where O-succinyl-homoserine is the intermediate for methionine biosynthesis from homoserine whereas O-phospho-homoserine is the intermediate for threonine biosynthesis (see superpathway of L-lysine, L-threonine and L-methionine biosynthesis I), plants utilize O-phospho-homoserine for the synthesis of both methionine and threonine. Thus in the plant aspartate superpathway O-phospho-homoserine is the branching point for methione and threonine biosynthesis, whereas in the microbial super pathway homoserine is the branching point.

Reaction steps:
[L-homoserine biosynthesis]
1. L-aspartate + ATP => L-aspartyl-4-phosphate + ADP (EC 2.7.2.4; ASPARTATEKIN-RXN)
   enzyme: aspartate kinase [Arabidopsis thaliana], encoded by AT3G02020; evidence: PMID 12602885. Note: Aspartate kinase (AK) is a key enzyme in the biosynthsis of aspartate family amino acids such as lysine, threonine, isoleucine, and methionine. In plants, two types of AK are known: one is sensitive to feedback inhibition by threonine and carries both AK and homoserine dehydrogenase (HSD) activities catalyzing the first and third step of threonine biosynthesis. The other one is monofunctional, sensitive to lysine and synergistically S-adenosylmethionine, and has only AK activity. In Arabidopsis, there are two bifunctional AK/HSD genes and three reported monofunctional AK genes.
   enzyme: aspartate kinase [Arabidopsis thaliana], encoded by AK-HSDH2 (AT4G19710); evidence: PMID 16216875. Note: The Arabidopsis gene AK-HSDH2 was overexpressed in E. coli, purified to homogeneity, and characterized. The enzyme was shown to be bifunctional and to have both aspartate kinase and homoserine dehydrogenase activities.
   enzyme: aspartate kinase [Arabidopsis thaliana], encoded by AK-HSDH1 (AT1G31230); evidence: PMID 16216875. Note: The Arabidopsis gene AK-HSDH1 was overexpressed in E. coli, purified to homogeneity, and characterized. The enzyme was shown to be bifunctional and to have both aspartate kinase and homoserine dehydrogenase activities.
2. L-aspartyl-4-phosphate + NADPH + H+ <=> L-aspartate 4-semialdehyde + phosphate + NADP+ (EC 1.2.1.11; ASPARTATE-SEMIALDEHYDE-DEHYDROGENASE-RXN)
   enzyme: aspartate semialdehyde dehydrogenase [Arabidopsis thaliana], gene not recorded; evidence: PMID 11812229. Note: Aspartate semialdehyde dehydrogenase (ASDH) produces the branch point intermediate between the lysine and threonine/methionine pathways.
3. L-aspartate 4-semialdehyde + NAD(P)H + H+ => L-homoserine + NAD(P)+ (EC 1.1.1.3; HOMOSERDEHYDROG-RXN)
   enzyme: homoserine dehydrogenase [Arabidopsis thaliana], encoded by AK-HSDH2 (AT4G19710); evidence: PMID 16216875. Note: The Arabidopsis gene AK-HSDH2 was overexpressed in E. coli, purified to homogeneity, and characterized. The enzyme was shown to be bifunctional and to have both aspartate kinase and homoserine dehydrogenase activities.
   enzyme: homoserine dehydrogenase [Arabidopsis thaliana], encoded by AK-HSDH1 (AT1G31230); evidence: PMID 16216875. Note: The Arabidopsis gene AK-HSDH1 was overexpressed in E. coli, purified to homogeneity, and characterized. The enzyme was shown to be bifunctional and to have both aspartate kinase and homoserine dehydrogenase activities.
[L-methionine biosynthesis II]
4. L-homoserine + ATP => H+ + O-phospho-L-homoserine + ADP (EC 2.7.1.39; HOMOSERKIN-RXN)
   enzyme: homoserine kinase [Arabidopsis thaliana], encoded by HSK (AT2G17265); located in chloroplast; evidence: PMID 10562426. Note: The Arabidopsis homoserine kinase is most likely located in the chloroplast given that the protein has a plastid transit peptide. The protein is encoded by a single gene in the Arabidopsis genome.
5. L-cysteine + O-phospho-L-homoserine => L-cystathionine + phosphate (EC 2.5.1.48; CYSPH-RXN)
   enzyme: cystathionine γ-synthase [Arabidopsis thaliana], encoded by AT3G01120
6. L-cystathionine => 2-aminoprop-2-enoate + L-homocysteine (EC 4.4.1.8; RXN-15131)
   enzyme: L-cystathione β-lyase [Spinacia oleracea], gene not recorded. Note: A partially purified protein extract (Enzyme I) from spinach (Spinacea oleracea) was able catalyze the α,β-elimination of selenocystathionine, cystathionine, and a few related compounds. Its α,β-cleavage activity in the presence of 5 mM L-cystathionine was 3.7 nmol/min/ml of extract and in the presence of 3 mM L-selenocystathionine it was 2.5 nmol/min/ml of extract. It a Km of 0.48 mM for L-cystathionine and 0.35 mM for L-selenocystathionine. Thi enzyme can also act on L-cystine and DL-selenocystine, but it does not use serine, homoserine, methionine, or selenomethionine as a substrate.
7. 2-aminoprop-2-enoate => 2-iminopropanoate (RXN-15124; spontaneous)
8. 2-iminopropanoate + H2O => pyruvate + ammonium (EC 3.5.99.10; RXN-15127; spontaneous)
9. 5-methyltetrahydropteroyl tri-L-glutamate + L-homocysteine => tetrahydropteroyl tri-L-glutamate + L-methionine (EC 2.1.1.14; HOMOCYSMET-RXN)
   enzyme: methionine synthase [Arabidopsis thaliana], encoded by AT3G03780; evidence: PMID 15024005. Note: Arabidopsis contains three isoforms of methionine synthase, one located in the chloroplast and involved in de novo methionine synthesis (AtMS3), and the other two in the cytosol which are involved in the SAM cycle (AtMS1 and AtMS2). The vitamin B12-independent methionine synthases AtMS1 and AtMS2 have a clear substrate preference with polyglutamate forms of 5-methyltetrahydrofolate as the methyl donor. The monoglutamate form is not efficiently accepted.
   enzyme: methionine synthase [Catharanthus roseus], encoded by metE; evidence: PMID 7601135. Note: There are two types of methionine synthase, cobalamin (vitamin B12) -dependent and cobalamin-independent. Plants, not able to synthesize cobalamin, only have the cobalamin-independent enzyme. The C. roseus methionine synthase was shown not require cobalamin for activity. The enzyme accepts triglutamate form of methyltetrahydrofolate as the methyl donor, but not the monoglutamate form. The plant enzyme displayed different enzyme properties compared to the E.coli MetE. The bacteria enzyme requires phosphate in millimolar range for enzyme activity, whereas the plant enzyme does not need phosphate. Phosphate in 10 mM concentration however has an inhibitory effect on the plant enzyme. The bacteria enzyme requires Mg2+ for full activity, whereas the plant enzyme does not require divalent cations for full activity.
   enzyme: methionine synthase [Solanum tuberosum], encoded by StMS1
   enzyme: 5-methyltetrahydropteroyltriglutamate:homocysteine S-methyltransferase [Arabidopsis thaliana], encoded by AT5G17920; evidence: PMID 15024005. Note: Arabidopsis contains three isoforms of methionine synthase, one located in the chloroplast and involved in de novo methionine synthesis (AtMS3), and the other two in the cytosol which are involved in the SAM cycle (AtMS1 and AtMS2). The vitamin B12-independent methionine synthases AtMS1 and AtMS2 have a clear substrate preference with polyglutamate forms of 5-methyltetrahydrofolate as the methyl donor. The monoglutamate form is not efficiently accepted.
   follows step 6
[L-lysine biosynthesis VI]
10. pyruvate + L-aspartate 4-semialdehyde => (2S,4S)-4-hydroxy-2,3,4,5-tetrahydrodipicolinate + H2O + H+ (EC 4.3.3.7; DIHYDRODIPICSYN-RXN)
   enzyme: dihydrodipicolinate synthase [Glycine max], encoded by DapA (GM-DAPA); inhibited by L-lysine (competitive); located in plastid; evidence: PMID 8000011, 8700867, 9106516. Note: Dihydrodipicolinate synthase (DS) catalyzing the first committed, and rate-limiting step in lysine biosynthesis. Plant DS is feedback inhibited by lysine. Whereas, E. coli DS is much less sensitive to lysine inhibition. Comparing to the E. coli DS which is 50% inhibited by 400 uM lysine, the soybean DS is 50% inhibited by 35 uM lysine. Mutant plants, with less sensitivity to lysine feedback inhibition and thus accumulated higher level of free lysine, were isolated from several plant species including maize and soybean. The mutants were shown carry point mutations of the DapA gene [PMID 8700867, 9106516].
   enzyme: dihydrodipicolinate synthase [Arabidopsis thaliana], encoded by AT3G60880; evidence: PMID 10758475. Note: There is evidence that this enzyme has activity when the apoprotein is expressed in E.coli. It is sensitive to lysine inhibition, but the substitution of an arginine for an important tryptophan makes the enzyme insensitive to lysline-mediated inhibition.
   enzyme: dihydrodipicolinate synthase [Arabidopsis thaliana], encoded by AT2G45440; evidence: PMID 11069709. Note: Plants that have a mutation in this gene generate lower levels of lysine and accumulate higher levels of its precursor aspartate.
   follows step 2
11. (2S,4S)-4-hydroxy-2,3,4,5-tetrahydrodipicolinate + NAD(P)H + H+ => (S)-2,3,4,5-tetrahydrodipicolinate + NAD(P)+ + H2O (EC 1.17.1.8; RXN-14014)
   no enzyme is linked to this step in the database
12. (S)-2,3,4,5-tetrahydrodipicolinate + L-glutamate + H2O + H+ <=> L,L-diaminopimelate + 2-oxoglutarate (EC 2.6.1.83; RXN-7737)
   enzyme: L,L-diaminopimelate aminotransferase [Arabidopsis thaliana], encoded by AT4G33680
13. L,L-diaminopimelate <=> meso-diaminopimelate (EC 5.1.1.7; DIAMINOPIMEPIM-RXN)
   enzyme: diaminopimelate epimerase [Zea mays], gene not recorded. Note: The partially purified maize enzyme was shown catalyzing the reversible interconversion of L,L and meso-diaminopimelate. The equilibrium favors the formation of meso-diaminopimelate.
   enzyme: diaminopimelate epimerase [Arabidopsis thaliana], encoded by AT3G53580
14. meso-diaminopimelate + H+ => L-lysine + CO2 (EC 4.1.1.20; DIAMINOPIMDECARB-RXN)
   enzyme: diaminopimelate decarboxylase [Arabidopsis thaliana], encoded by AT3G14390, AT5G11880; evidence: PMID 15652176. Note: Diaminopimelate decarboxylase activity was detected from plants in the 60's. The gene(s) encoding the enzyme has only been recently identified. Arabidopsis contains two diaminopimelate decarboxylase genes, both were able to functionally complement the E. coli lysA mutant.
[L-threonine biosynthesis]
15. O-phospho-L-homoserine + H2O => phosphate + L-threonine (EC 4.2.3.1; THRESYN-RXN)
   enzyme: threonine synthase [Arabidopsis thaliana], encoded by MTO2 (AT4G29840); evidence: PMID 16319072, 9748328
   follows step 4

Genes (17): AT3G02020, AK-HSDH2, AK-HSDH1, HSK, AT3G01120, AT3G03780, metE, StMS1, AT5G17920, DapA, AT3G60880, AT2G45440, AT4G33680, AT3G53580, AT3G14390, AT5G11880, MTO2
